Pathway figure: Autophagy complexes cell death by necroptosis
Paper: Autophagy complexes cell death by necroptosis. Megan L. Goodall, et al. Oncotarget. 2016 Aug 9;7(32):50818-50819. PMC5239436, F1
Text mining of the figure suggests these Homo sapiens genes: BAX, TRADD, TRAF2, RIPK1, FADD, MLKL, RIPK3

Caption: The stages of autophagy are depicted in the middle; initiation, maturation (elongation), and degradation; with intersections of both the apoptotic and necroptotic pathways. On the left, binding of TRAIL to its receptor normally leads to formation of the DISC (Death-inducing Signaling Complex). However, loss of MAP3K7 (Mitogen-Activated Protein Kinase Kinase Kinase 7) leads to formation of the necrosome on the autophagosome and signals cell death through necroptosis. This is also accomplished if pan-caspase inhibitors z-VAD-fmk or QVD-OPH are applied. If the necrosome is prevented from forming, or signaling, apopotosis and downstream MOMP (Mitochondrial Outer Membrane Permeablization) can alternatively induce cell death. Numerous other known interactions with autophagy and apoptosis, on the right, are shown at each stage of the autophagy pathway. Protein abbreviations: TRADD (TNFRSF1A-Associated Via Death Domain), TRAF (TNF Receptor Associated Factors), p62/SQSTM1 (Sequestosome 1), Bcl-2 (B-cell lymphoma 2), BAX (Bcl-2 Associated X protein), VPS34 (Vacuolar Protein Sorting 34), ATG (Autophagy-related protein), Beclin1 (human orthologue of yeast ATG6), IAP (Inhibitors of Apoptosis Proteins), and PUMA (p53 Upregulated Modulator of Apoptosis).
